Relations of Homo sapiens GK-IT1 in Comparative Toxicogenomics Database, through Pathway Commons
Gene-to-gene relations here were derived automatically, often by joining two papers through a shared chemical. They need not mean that one gene acts on the other.

GK-IT1 controls expression of GK [PMID 33656867].
GK-IT1 is affected by hydroxyl [PMID 33656867].